Pathway figure: A Genotype-First Approach to Defining the Subtypes of a Complex Disease
Paper: A Genotype-First Approach to Defining the Subtypes of a Complex Disease. Holly A. Stessman, et al. Cell. 2014 Feb 27;156(5):872-877. PMC4076166, F1

Caption: (A–C) Following complex neurodevelopmental disease diagnosis in the clinic, step one is to apply next-generation sequencing (exome or whole-genome) to identify high-impact rare or de novo variants that exist(s) in an individual. Through screening of many individuals, recurrent mutations in a gene or locus are identified with a general diagnosis of ASD or DD. These candidates are selected for targeted resequencing using high-throughput, cost-effective technologies. Molecular inversion probe (MIP) technology, for example, applied to thousands of individuals with ASD or DD identifies genes with an excess mutational burden in probands when compared to controls. Such genes are most likely to contribute to disease etiology and represent future targets for therapeutic intervention. Families with these gene mutations are recontacted and brought back to the clinic for more comprehensive phenotyping (step two). There will be those genes that have a common, strong, single clinical phenotype (A); however, these will likely be rare. There may be those individual genotypes that all affect the same functional pathway (molecular subtypes) and result in similar or potentially opposing phenotypes (e.g., macrocephaly versus microcephaly) (B). Some mutations even within the same gene, however, may have multiple associated clinical phenotypes (C), suggesting high variability in the type of mutation relative to its gene function and/or incomplete penetrance. The latter especially will require more in-depth study for genetic background effects (step three). This approach will group patients foremost based on genotypes or sets of mutated genes. Larger groups of patients with the same presumptive genetic etiology are re-examined to identify specific clinical phenotypes, with the goal of improving diagnosis, patient care, and management.
